Organism: Escherichia coli K-12
Assembly: Heterotetramer

Components:
1. pyridoxal 5'-phosphate(2-) (CHEBI:597326), 2 copies
2. iscS (Cysteine desulfurase IscS, UniProt P0A6B7), 2 copies
3. tusA (Sulfur carrier protein TusA, UniProt P0A890), 2 copies

EC: 2.8.1.7
Rhea reactions: RHEA:43892
Evidence: physical interaction evidence used in manual assertion (ECO:0000353); intact:EBI-8871460
References: PMID 16387657, PMID 20404999

Complex: iscS-tusA cysteine desulfurase complex
Complex Portal accession: CPX-2139

Cysteine desulfurase involved in the sulfur-relay system required for 2-thiolation of 5-methylaminomethyl-2-thiouridine (mnm5s2U) at tRNA wobble positions. tusA stimulates iscS activity while iscS transfers sulfur to tusA in a transpersulfidation reaction. In turn, tusA transfers the sulfur to tusD in the TusA-tusBCD-tusE-mnmA pathway.

Properties: An iscS loop containing Cys-328 assumes a closed conformation and is loaded with the sulfur acquired from the cysteine substrate via the pyridoxal 5'-phosphate cofactor. A Cys-328-containing loop pivots around hinges located near Ser-324 and Ser-336, adopting the open conformation such that Cys328 can closely approach the cysteine of tusA.

Gene Ontology: IscS-TusA complex (GO:1990329); L-cysteine binding (GO:1902485); cysteine desulfurase activity (GO:0031071); L-cysteine catabolic process (GO:0019448); tRNA wobble position uridine thiolation (GO:0002143)